Organism: Oryctolagus cuniculus
Source: PhosphoSitePlus regulatory sites

Modified sites with a known effect (1):
- Y362 phosphorylation: QSLFTASyTY_____ | domain Glycolytic | function: enzymatic activity, inhibited | PMID 2275541

Protein: ALDOB (aldolase, fructose-bisphosphate B)
Protein type: Carbohydrate Metabolism - fructose and mannose; Carbohydrate Metabolism - glycolysis and gluconeogenesis; Carbohydrate Metabolism - pentose phosphate pathway; EC 4.1.2.13; KINASE; Lyase
UniProt: P79226
